FLOT2: innate immunity interactions
Curated in InnateDB. Organism: Homo sapiens.

APP physically associates with FLOT2 (physical association). protein array, PMID 21832049
EEB physically associates with FLOT2 (physical association). anti bait coimmunoprecipitation, epithelial cell, prostate gland, PMID 24457600